PCDHA8: pathway-derived functional interactions
Reactome functional interaction network. Organism: Homo sapiens.

PCDHA8 is acted on by [catalysis, same complex, shared input] CTNNB1.
PCDHA8 is functionally linked, without direction, to [same complex, shared input] ACTA1, ACTA2, ACTB, ACTBL2, ACTC1, ACTG1, ACTG2, CTNNA2.
PCDHA8 is functionally linked, without direction, to [same complex] CTNNA1, CTNNA3, CTNNAL1.
PCDHA8 is functionally linked, without direction, to [shared input] CDH1, CDH10, CDH11, CDH12, CDH13, CDH15, CDH16, CDH17, CDH18, CDH19, CDH20, CDH22, CDH23, CDH24, CDH3, CDH4, CDH5, CDH6, CDH7, CDH8, CDH9, CDHR1, CDHR2, CELSR1, CELSR2, CELSR3, DCHS1, FAT1, FAT2, PCDH1, PCDH10, PCDH11X, PCDH11Y, PCDH12, PCDH15, PCDH20, PCDH7, PCDH8, PCDH9, PCDHA1, PCDHA10, PCDHA11, PCDHA12, PCDHA13, PCDHA2, PCDHA3, PCDHA4, PCDHA5, PCDHA6, PCDHA7, PCDHA9, PCDHAC1, PCDHAC2, PCDHB1, PCDHB10, PCDHB11, PCDHB12, PCDHB13, PCDHB14, PCDHB15, PCDHB16, PCDHB2, PCDHB3, PCDHB4, PCDHB5, PCDHB6, PCDHB7, PCDHB8, PCDHGA1, PCDHGA10, PCDHGA11, PCDHGA12, PCDHGA2, PCDHGA3, PCDHGA5, PCDHGA6, PCDHGA7, PCDHGA8, PCDHGB1, PCDHGB2, PCDHGB4, PCDHGB6, PCDHGB7, PCDHGC3, PCDHGC4, PCDHGC5.